phosalacine biosynthesis

Organisms with evidence: Streptomyces viridochromogenes, Tetrahymena pyriformis, Streptomyces luridus, Kitasatospora phosalacinea, Mytilus edulis, Bacillus spizizenii ATCC 6633 = JCM 2499, Streptomyces rubellomurinus, Streptomyces wedmorensis, Bacteroides fragilis, Streptomyces fradiae, Streptomyces viridochromogenes DSM 40736, Streptomyces hygroscopicus
Source: MetaCyc
The source copy stores no step order; order and directions below are inferred from shared metabolites.

Reactions in order:
1. H+ + phosphoenolpyruvate <=> 3-phosphonopyruvate (EC 5.4.2.9; PHOSPHOENOLPYRUVATE-MUTASE-RXN)
   enzyme: phosphoenolpyruvate phosphomutase [Streptomyces viridochromogenes], encoded by ppm (Q5IW38)
   enzyme: phosphoenolpyruvate mutase [Tetrahymena pyriformis], encoded by ppm (P33182); cofactors: Mg2+; inhibited by hydrogencarbonate (noncompetitive), sulfite (noncompetitive), nitrate (noncompetitive), oxalate (competitive)
   enzyme: phosphoenolpyruvate phosphomutase [Streptomyces luridus], encoded by dhpE (D7PC17)
   enzyme: phosphoenolpyruvate phosphomutase [Kitasatospora phosalacinea], encoded by ppm (A0A0M3WNK3)
   enzyme: phosphoenolpyruvate mutase [Mytilus edulis], encoded by PEMT (P56839); cofactors: Mg2+, Co2+, Mn2+, Zn2+
   enzyme: phosphoenolpyruvate phosphomutase [Bacillus spizizenii ATCC 6633 = JCM 2499], encoded by rhiH (D4HRI5)
   enzyme: phosphoenolpyruvate mutase [Streptomyces rubellomurinus], encoded by frbD (VM95_23210)
   enzyme: phosphoenolpyruvate phosphomutase [Streptomyces wedmorensis], encoded by fom1 (P96074)
2. H+ + 3-phosphonopyruvate => phosphonoacetaldehyde + CO2 (EC 4.1.1.82; 4.1.1.82-RXN)
   enzyme: phosphonopyruvate decarboxylase [Streptomyces luridus], encoded by dhpF (D7PC18)
   enzyme: phosphonopyruvate decarboxylase [Streptomyces viridochromogenes], encoded by ppd (SSQG_01038)
   enzyme: phosphonopyruvate decarboxylase [Streptomyces wedmorensis], encoded by fom2 (Q56190)
   enzyme: 3-phosphonopyruvate decarboxylase [Bacillus spizizenii ATCC 6633 = JCM 2499], encoded by rhiF (D4HRI3) + rhiE (D4HRI2)
   enzyme: phosphonopyruvate decarboxylase, gene not recorded
   enzyme: phosphonopyruvate decarboxylase [Kitasatospora phosalacinea], encoded by ppd (A0A0M3WNE9)
   enzyme: phosphonopyruvate decarboxylase [Bacteroides fragilis], encoded by aepY (A0A0K6BUV8)
3. phosphonoacetaldehyde + NADH + H+ <=> 2-hydroxyethylphosphonate + NAD+ (EC 1.1.1.309; RXN-9009)
   enzyme: phosphonoacetaldehyde reductase, gene not recorded; cofactors: Fe2+
   enzyme: phophonoacetaldehyde reductase [Kitasatospora phosalacinea], encoded by phpC (A0A0M3N268)
   enzyme: phophonoacetaldehyde reductase [Streptomyces viridochromogenes], encoded by phpC (SSQG_01042); cofactors: Zn2+
   enzyme: phophonoacetaldehyde reductase [Streptomyces luridus], encoded by dhpG (D7PC19); cofactors: Fe2+
   enzyme: phosphonoacetaldehyde reductase [Streptomyces fradiae], encoded by fomC
4. 2-hydroxyethylphosphonate + oxygen => H+ + (hydroxymethyl)phosphonate + formate (EC 1.13.11.72; RXN-10824)
   enzyme: hydroxyethylphosphonate dioxygenase [Streptomyces viridochromogenes], encoded by phpD (SSQG_01041); cofactors: Fe2+
   enzyme: hydroxyethylphosphonate dioxygenase [Kitasatospora phosalacinea], encoded by phpD (A0A0M3WRJ0)
5. (hydroxymethyl)phosphonate + NADP+ => phosphonoformaldehyde + NADPH + 2 H+ (EC 1.1.1.-; RXN-10836)
   enzyme: hydroxymethylphosphonate dehydrogenase [Kitasatospora phosalacinea], encoded by phpE (A0A0M3WPQ0)
   enzyme: hydroxymethylphosphonate dehydrogenase [Streptomyces viridochromogenes], encoded by phpE (Q5IW39)
6. phosphonoformaldehyde + H2O + NADP+ => phosphonoformate + NADPH + H+ (EC 1.2.1.-; RXN-10835)
   enzyme: phosphonoformaldehyde dehydrogenase [Kitasatospora phosalacinea], encoded by phpJ (A0A0M3N199)
   enzyme: phosphonoformaldehyde dehydrogenase [Streptomyces viridochromogenes], encoded by phpJ (Q5IW32)
7. phosphonoformate + CTP => CMP-5'-phosphonoformate + diphosphate (EC 2.7.7.93; RXN-10834)
   enzyme: phosphonoformate--CTP cytidylyltransferase [Kitasatospora phosalacinea], encoded by phpF (A0A0M3N0F5)
   enzyme: phosphonoformate--CTP cytidylyltransferase [Streptomyces viridochromogenes], encoded by phpF (SSQG_01037)
8. CMP-5'-phosphonoformate + 3-phospho-D-glycerate + H2O => H+ + 2-phosphono-formylglycerate + CMP + phosphate (EC 2.7.1.-; RXN-10833)
   enzyme: CMP-5'-phosphonoformate--3-phosphoglycerate phosphonoformyl transferase [Streptomyces viridochromogenes], encoded by phpG (Q5IW35)
   enzyme: CMP-5'-phosphonoformate--3-phosphoglycerate phosphonoformyl transferase [Kitasatospora phosalacinea], encoded by phpG (A0A0M3WPS4)
9. 2-phosphono-formylglycerate => 1-carboxyvinyl carboxyphosphonate + H2O (EC 4.2.1.-; RXN-10826)
   enzyme: 2-phosphonoformylglycerate enolase [Streptomyces viridochromogenes], encoded by phpH (Q5IW34)
   enzyme: 2-phosphono-formylglycerate enolase [Kitasatospora phosalacinea], encoded by phpH (A0A0M3WPF1)
10. 1-carboxyvinyl carboxyphosphonate => carboxyphosphinopyruvate (EC 2.7.8.23; RXN-10827)
   enzyme: carboxyphosphonoenolpyruvate phosphonomutase [Kitasatospora phosalacinea], encoded by phpI (A0A0M3WPI5)
   enzyme: carboxyphosphonoenolpyruvate phosphonomutase [Streptomyces hygroscopicus], encoded by bcpA (P11435); activated by Mg2+, Mn2+
11. carboxyphosphinopyruvate + H+ => 3-(hydroxyphosphinoyl)pyruvate + CO2 (EC 2.7.8.23; RXN-10828)
   enzyme: carboxyphosphinopyruvate decarboxylase [Streptomyces hygroscopicus], encoded by bcpA (P11435)
   enzyme: carboxyphosphinopyruvate decarboxylase [Kitasatospora phosalacinea], encoded by phpI (A0A0M3WPI5)
12. 3-(hydroxyphosphinoyl)pyruvate + acetyl-CoA + H2O => H+ + 2-(phosphonoylmethyl)malate + coenzyme A (EC 2.3.3.18; RXN-10829)
   enzyme: 2-phosphinomethylmalate synthase [Kitasatospora phosalacinea], encoded by pms (A0A0M3WP31)
   enzyme: 2-phosphinomethylmalate synthase [Streptomyces hygroscopicus], encoded by pmmS (Q9LCB4); activated by Co2+, Mn2+, Mg2+; inhibited by iodoacetamide, p-chloromercuribenzoate, EDTA
13. 2-(phosphonoylmethyl)malate => 3-(hydroxyphosphonoylmethyl)malate (EC 4.2.1.166; RXN-10830)
   enzyme: phosphinomethylmalate isomerase [Streptomyces viridochromogenes], encoded by pmi (SSQG_01043)
   enzyme: phosphinomethylmalate isomerase [Kitasatospora phosalacinea], encoded by pmi (A0A0M3N196)
14. 3-(hydroxyphosphonoylmethyl)malate + an oxidized unknown electron carrier + H+ => deamino α-keto demethylphosphinothricin + CO2 + a reduced unknown electron carrier (EC 4.1.1.-; RXN-10831)
   no enzyme is linked to this step in the database
15. deamino α-keto demethylphosphinothricin + an aminated amino group donor <=> demethyl-L-phosphinothricin + a deaminated amino group donor (EC 2.6.1.-; RXN-10832)
   no enzyme is linked to this step in the database
16. demethyl-L-phosphinothricin + acetyl-CoA => H+ + N-acetyldemethyl-L-phosphinothricin + coenzyme A (EC 2.3.1.183; RXN-10837)
   enzyme: demethyl-phosphinothricin N-acetyltransferase [Kitasatospora phosalacinea], encoded by pat (A0A0M3WP01)
   enzyme: demethyl-phosphinothricin N-acetyltransferase [Streptomyces hygroscopicus], encoded by pat (Q57146)
17. N-acetyldemethyl-L-phosphinothricin + ATP + H+ => N-acetyldemethylphosphinothricin adenylate + diphosphate (EC 2.7.7.-; RXN-17188)
   enzyme: L-alanine adenylyltransferase [Streptomyces viridochromogenes], encoded by phsA (Q56170)
   enzyme: L-alanine adenylyltransferase [Kitasatospora phosalacinea], encoded by phsA (A0A0M3WNY0)
18. N-acetyldemethylphosphinothricinyl-L-alanyl-L-leucyl-[PhsC non-ribosomal peptide synthase] + H2O => N-acetyldemethylphosphinothricyl-L-alanyl-L-leucine + a PhsC non-ribosomal peptide synthase + H+ (EC 3.1.2.-; RXN-17196)
   enzyme: phosphinothricin tripeptide thioesterase [Kitasatospora phosalacinea], encoded by phpM (A0A0M3WPQ7)
   follows step 19
19. N-acetyldemethylphosphinothricinyl-L-alanyl-[PhsB non-ribosomal peptide synthase] + L-leucine + a PhsC non-ribosomal peptide synthase + ATP => N-acetyldemethylphosphinothricinyl-L-alanyl-L-leucyl-[PhsC non-ribosomal peptide synthase] + AMP + diphosphate + a PhsB non-ribosomal peptide synthase + H+ (EC 2.3.1.-; RXN-17195)
   enzyme: N-acetyl-demethylphophinothricin tripeptide synthase [Kitasatospora phosalacinea], encoded by phsC (A0A0M3WNY7)
   follows step 22
20. L-alanine + ATP + H+ => (L-alanyl)adenylate + diphosphate (RXN-17190)
   enzyme: L-alanine adenylyltransferase [Kitasatospora phosalacinea], encoded by phsB (A0A0M3WP24)
21. (L-alanyl)adenylate + a PhsB non-ribosomal peptide synthase => L-alanyl-[PhsB non-ribosomal peptide synthase] + AMP + H+ (EC 2.3.1.-; RXN-17191)
   enzyme: L-alanine carrier protein [Kitasatospora phosalacinea], encoded by phsB (A0A0M3WP24)
   follows step 19
22. N-acetyldemethylphosphinothricinyl-[PhsA non-ribosomal peptide synthase] + L-alanyl-[PhsB non-ribosomal peptide synthase] => N-acetyldemethylphosphinothricinyl-L-alanyl-[PhsB non-ribosomal peptide synthase] + a PhsA non-ribosomal peptide synthase + H+ (EC 2.3.1.-; RXN-17192)
   enzyme: N-acetyldemethylphosphinothricinyl-transferase [Streptomyces viridochromogenes], encoded by phpL (Q5IW45)
   enzyme: N-acetyl demethylphosphinothricinyl-transferase [Kitasatospora phosalacinea], encoded by phpL (A0A0M3N0G0)
   follows step 23
23. N-acetyldemethylphosphinothricin adenylate + a PhsA non-ribosomal peptide synthase => N-acetyldemethylphosphinothricinyl-[PhsA non-ribosomal peptide synthase] + AMP + H+ (EC 2.3.1.-; RXN-17189)
   enzyme: L-alanine carrier protein [Streptomyces viridochromogenes], encoded by phsA (Q56170)
   enzyme: L-alanine carrier protein [Kitasatospora phosalacinea], encoded by phsA (A0A0M3WNY0)
   follows step 17
24. 2 S-adenosyl-L-methionine + N-acetyldemethylphosphinothricyl-L-alanyl-L-leucine + a reduced unknown electron carrier => N-acetylphosphinothricyl-L-alanyl-L-leucine + 5'-deoxyadenosine + L-methionine + S-adenosyl-L-homocysteine + 2 H+ + an oxidized unknown electron carrier (EC 2.1.1.326; RXN-17197)
   enzyme: N-acetyl-demethylphophinothricin-L-alanyl-L-leucine P-methyltransferase [Kitasatospora phosalacinea], encoded by phpK (A0A059U454); cofactors: cob(III)alamin, a [4Fe-4S] iron-sulfur cluster
   follows step 18
25. N-acetylphosphinothricyl-L-alanyl-L-leucine + H2O => phosalacine + acetate (EC 3.1.1.-; RXN-17198)
   enzyme: N-acetyl-phophinothricyl-L-alanyl-L-leucine acetyl hydrolase [Kitasatospora phosalacinea], encoded by dea (A0A0M3WRK0)

Genes (34): ppm, dhpE, PEMT, rhiH, frbD, fom1, dhpF, ppd, fom2, rhiF, rhiE, aepY, phpC, dhpG, fomC, phpD, phpE, phpJ, phpF, phpG, phpH, phpI, bcpA, pms, pmmS, pmi, pat, phsA, phpM, phsC, phsB, phpL, phpK, dea

Identifier: PWY-7769
Pathway class: Antibiotic Biosynthesis
Expected taxonomic range: Actinobacteria
